Pathway: 7-cyano-7-deazaguanine biosynthesis
Organism: Chlorobaculum tepidum (strain ATCC 49652 / DSM 12025 / NBRC 103806 / TLS) (Chlorobium tepidum)

Class: Purine metabolism

Member: 7-cyano-7-deazaguanine synthase, gene queC (CT0532), UniProt Q8KF00, EC 6.3.4.20
  7-carboxy-7-carbaguanine + NH4(+) + 2 ATP => 7-cyano-7-carbaguanine + 2 AMP + 2 diphosphate + 2 H(+) [RHEA:27982]
  7-carboxy-7-carbaguanine + ATP + H(+) => 7-carboxyadenylyl-7-carbaguanine + diphosphate [RHEA:85175]
  7-carboxyadenylyl-7-carbaguanine + NH4(+) => 7-amido-7-carbaguanine + AMP + 2 H(+) [RHEA:85179]
  7-amido-7-carbaguanine + ATP => 7-iminomethyladenylyl-7-carbaguanine + diphosphate [RHEA:85183]
  7-iminomethyladenylyl-7-carbaguanine => 7-cyano-7-carbaguanine + AMP + H(+) [RHEA:85187]
  Cofactors: Zn(2+)
  Evidence for the pathway: by sequence model
Member: 7-carboxy-7-deazaguanine synthase, gene queE (CT0318), UniProt Q8KFK8, EC 4.3.99.3
  6-carboxy-5,6,7,8-tetrahydropterin + H(+) = 7-carboxy-7-carbaguanine + NH4(+) [RHEA:27974]
  Cofactors: [4Fe-4S] cluster, S-adenosyl-L-methionine, Mg(2+)
  Function: Catalyzes the complex heterocyclic radical-mediated conversion of 6-carboxy-5,6,7,8-tetrahydropterin (CPH4) to 7-carboxy-7-deazaguanine (CDG), a step common to the biosynthetic pathways of all 7-deazapurine-containing compounds.
  Evidence for the pathway: by sequence model
